Ommochrome biosynthesis in Mayetiola destructor (Hessian fly)

Class: Pigment biosynthesis

Member: Tryptophan 2,3-dioxygenase, UniProt Q2LD53, EC 1.13.11.11
  L-tryptophan + O2 = N-formyl-L-kynurenine [RHEA:24536]
  Cofactors: heme
  Function: Heme-dependent dioxygenase that catalyzes the oxidative cleavage of the L-tryptophan (L-Trp) pyrrole ring and converts L-tryptophan to N-formyl-L-kynurenine. Catalyzes the oxidative cleavage of the indole moiety.
  Evidence for the pathway: by sequence model
